znfl1g (ZFIN:ZDB-GENE-090311-14)
GO-CAM causal activity model. Organism: Danio rerio.

Annotated activities:
- znfl1g acts causally upstream of or within hindbrain development [PMID 30472261]